# Carbohydrate sulfotransferase 6 (gene CHST6, UniProt Q9GZX3, HMDBP02328, locus 16q22); also called C-GlcNAc6ST, Corneal N-acetylglucosamine-6-O-sulfotransferase, GST4-beta, Galactose/N-acetylglucosamine/N-acetylglucosamine 6-O-sulfotransferase 4-beta, GlcNAc6ST-5, Gn6st-5, N-acetylglucosamine 6-O-sulfotransferase 5, hCGn6ST

Organism: Homo sapiens
Type: enzyme
EC: 2.8.2.21
Location: Golgi apparatus membrane; Single-pass type II membrane protein
General function: Involved in sulfotransferase activity
Specific function: Catalyzes the transfer of sulfate to position 6 of non- reducing N-acetylglucosamine (GlcNAc) residues of keratan. Mediates sulfation of keratan in cornea. Keratan sulfate plays a central role in maintaining corneal transparency. Acts on the non- reducing terminal GlcNAc of short and long carbohydrate substrates that have poly-N-acetyllactosamine structures
Domains: Sulfotransfer_1 (PF00685)

## Associated metabolites
Keratan; Poly-N-acetyllactosamine

## Gene Ontology
Component: organelle membrane; cell part; membrane; golgi membrane
Function: catalytic activity; transferase activity; sulfotransferase activity; transferase activity, transferring sulfur-containing groups
Process: metabolic process; primary metabolic process; carbohydrate metabolic process

## References
PMID 15489334, PMID 11017086, PMID 11181564, PMID 11352640, PMID 12218059, PMID 11139648, PMID 11818380, PMID 12824236, PMID 12882769, PMID 12883341, PMID 12882775, PMID 14609920, PMID 14735064, PMID 14984470, PMID 15013869, PMID 15652851